Mitochondrial signaling in skeletal muscle during exercise
Redox Signaling from Mitochondria: Signal Propagation and Its Targets. Petr Ježek, et al. Biomolecules. 2020 Jan;10(1):93. PMC7023504, Figure 4

Mitochondrial signaling in skeletal muscle during exercise. During exercise cytoplasmic Ca2+ concentration rises leading to activation of calcium-calmodulin-dependent kinase (CaMK) and increase in mitochondrial respiration, and subsequent increase in ATP and ROS production. While Ca2+ acts via CaMK, the AMP/ATP ratio stimulates the AMP-activated protein kinase (AMPK) pathway and mitochondrial ROS target the p38 mitogen-activated protein kinase pathway (MAPK). All signals are then integrated in the increase of transcriptional activity of the master regulator of mitochondrial biogenesis, peroxisome proliferator-activated receptor-gamma coactivator-1α (PGC1α).

Automatic matches of the figure's words to Homo sapiens gene names (unchecked): CAMK2B, CAMK4, CAMK2A, CAMK2D, CAMK2G, CAMK1, CAMK1D, CAMK1G, PRKAG2, PRKAA1, PRKAA2, PRKAB1, PRKAB2, PRKAG1, PRKAG3, TP53, FOXO3, NKRF
